Target family: 3C. 3-Ketosteroid receptors
Class: nuclear hormone receptor

Members:
Androgen receptor: AR (androgen receptor)
Glucocorticoid receptor: NR3C1 (nuclear receptor subfamily 3 group C member 1)
Mineralocorticoid receptor: NR3C2 (nuclear receptor subfamily 3 group C member 2)
Progesterone receptor: PGR (progesterone receptor)